SynGO synapse annotation of Pcdh8
GO-CAM causal activity model. Organism: Rattus norvegicus.
Rationale: Fig.2: "Arcadlin Inhibits the Adhesive Activity of N-Cadherin" Fig.3: "Depolarization or Elevated cAMP Level Increases N-Cadherin Internalization through an Arcadlin-Dependent Pathway" Fig.5: "Homophilic Interaction of Arcadlin Causes Internalization via the Activation of Arcadlin-TAO2β-p38 MAPK Signaling Pathway" Fig.7: "The Arcadlin-TAO2β-p38 MAPK Pathway Mediates the Internalization of N-Cadherin" [Fig.8: "The Effects of Arcadlin on Dendritic Spine Density"] N-Cadherin is a well established mediator of pre/post-synaptic adhesion. In this paper Arcadlin; PCDH8 is shown to not mediate adhesion itself, but to regulate the activity dependent internalization of N-cadherin, thereby affecting synapse organization (this paper) and synaptic transmission (see pmid:10383464).. Experimental description: - Tissues were from rat: "Rat brain sections, cultured hippocampal neurons, ..." and acad-/- mice (Fig.3, Fig.7, Fig.8) - Overexpressed Arcadlin; PCDH8 protein was of rat species: "Cloning of Rat Arcadlin cDNA" (traced back to pmid:10383464)

Annotated activities:
1. activity of Pcdh8 [cell-based assay, confocal microscopy, knockout, microscopy, over expression analysis: PMID 17988630]
   part of: regulation of synaptic membrane adhesion (occurs in glutamatergic synapse (part of hippocampal formation)) [PMID 17988630]

Gene products: Pcdh8